psoralen synthase
KEGG ortholog K21714
Symbol: CYP71AJ1
EC: 1.14.14.141

[Reactions catalysed]
* Marmesin + [Reduced NADPH---hemoprotein reductase] + Oxygen <=> Psoralen + [Oxidized NADPH---hemoprotein reductase] + Acetone + 2 H2O (R08207)

[Pathways]
* Biosynthesis of various plant secondary metabolites (map00999)
* Biosynthesis of secondary metabolites (map01110)

[Functional classification]
* KEGG Orthology (KO) > Brite Hierarchies > Protein families: metabolism > Cytochrome P450
* Enzymes > 1. Oxidoreductases > 1.14  Acting on paired donors, with incorporation or reduction of molecular oxygen > 1.14.14  With reduced flavin or flavoprotein as one donor, and incorporation of one atom of oxygen into the other donor > 1.14.14.141  psoralen synthase
* Cytochrome P450 > Cytochrome P450, plant type > CYP71 family

[Cross-references]
* RN: R08207
* GO: 0102876

[References]
* Larbat R et al. Molecular cloning and functional characterization of psoralen synthase, the first committed monooxygenase of furanocoumarin biosynthesis. J Biol Chem 282:542-54 (2007) doi:10.1074/jbc.M604762200
